Pathway figure: ADAR1-mediated RNA editing in cancer development
Paper: The Role of RNA Editing in Cancer Development and Metabolic Disorders. Che-Pei Kung, et al. Front Endocrinol (Lausanne). 2018;9:762. PMC6305585, F2
Text mining of the figure suggests these Homo sapiens genes: NDUFA13, AZIN1, STAT3, BLCAP, GABRA3, CCNI, SUFU, GLI1, MB, CPEB1, DHFR, PCA3, PC, PRUNE2, TGFBR1, RSF1, TH

Caption: ADAR1-mediated RNA editing in cancer development. The color of the first arrow in each pathway indicates the mechanism (refer to Figure ) by which ADAR1 regulates its direct targets, depicted in pink icons or shapes. Dashed lines indicate suggested/unproven functions/relationships. Additional activators and inhibitors of specific pathway steps are depicted in red and yellow rounded rectangles, respectively. Specific diseases and phenotypes/functions affected by ADAR1-mediated RNA editing are only labeled in the first appearance (ex. proliferation…etc). HCC, hepatocellular carcinoma; ESCC, esophageal squamous cell carcinoma; CRC, colorectal cancer; BC, breast cancer; CC, cervical cancer; OC, ovarian cancer; MM, multiple myeloma; MB, medulloblastoma; BCC, basal cell carcinoma; CML, chronic myeloid leukemia; PC, prostate cancer; LUAD, lung adenocarcinoma; KC, kidney cancer; BLC, bladder cancer. The figure was created with BioRender.
